# (6Z,9Z,12Z,15Z,18Z)-3-Oxotetracosapentaenoyl-CoA
KEGG compound C16389
Also called: (6Z,9Z,12Z,15Z,18Z)-3-Oxotetracosa-6,9,12,15,18-pentaenoyl-CoA

Properties
Formula: C45H70N7O18P3S
Exact mass: 1121.3711
Mol weight: 1122.06

Reactions
(3R,6Z,9Z,12Z,15Z,18Z)-3-Hydroxytetracosapentaenoyl-CoA + NAD+ <=> (6Z,9Z,12Z,15Z,18Z)-3-Oxotetracosapentaenoyl-CoA + NADH + H+ (R07952, EC 1.1.1.-)
(4Z,7Z,10Z,13Z,16Z)-Docosapentaenoyl-CoA + Acetyl-CoA <=> CoA + (6Z,9Z,12Z,15Z,18Z)-3-Oxotetracosapentaenoyl-CoA (R07953, EC 2.3.1.16, 2.3.1.176)

Pathways
Fatty acid metabolism (map01212)

Modules
beta-Oxidation, peroxisome, VLCFA (M00861)

Classification
Lipids > FA  Fatty acyls > FA07 Fatty esters > FA0705 Fatty acyl CoAs

Cross-references
PubChem: 47205687
ChEBI: 80483
J-GLOBAL: J2.802.555F
